carbon monoxide oxidation to CO2

1 reaction in ModelSEED biochemistry, ordered through shared intermediates.

1. unnamed reaction (rxn47055): H2O + CO + ETR-Quinones <=> CO2 + H+ + ETR-Quinols. EC 1.2.5.3

Classes: C1 Compound Utilization and Assimilation; Degradation/Utilization/Assimilation